Relations of Homo sapiens FAM238A in Comparative Toxicogenomics Database, through Pathway Commons

FAM238A is affected by (+)-catechin [PMID 24763279]; aristolochic acid A [PMID 33212167]; valproic acid [PMID 29154799].